Tricarboxylic acid cycle in Paenarthrobacter aurescens (strain TC1)

Class: Carbohydrate metabolism

Sub-pathway: oxaloacetate from (S)-malate (quinone route)
Step 1 of 1: Probable malate:quinone oxidoreductase, gene mqo (AAur_2520), UniProt A1R7M9, EC 1.1.5.4
  (S)-malate + a quinone = a quinol + oxaloacetate [RHEA:46012]
  Cofactors: FAD
  Evidence for the pathway: by sequence model

Sub-pathway: succinate from succinyl-CoA (ligase route)
Step 1 of 1: Succinate--CoA ligase [ADP-forming] subunit beta, gene sucC (AAur_1044), UniProt A1R3M0, EC 6.2.1.5
  succinyl-CoA + ADP + phosphate => succinate + ATP + CoA [RHEA:17661]
  succinyl-CoA + GDP + phosphate => GTP + succinate + CoA [RHEA:22120]
  Cofactors: Mg(2+)
  Function: Succinyl-CoA synthetase functions in the citric acid cycle (TCA), coupling the hydrolysis of succinyl-CoA to the synthesis of either ATP or GTP and thus represents the only step of substrate-level phosphorylation in the TCA. The beta subunit provides nucleotide specificity of the enzyme and binds the substrate succinate, while the binding sites for coenzyme A and phosphate are found in the alpha subunit.
  Evidence for the pathway: by sequence model
